GA-binding protein transcription factor, beta
KEGG ortholog K09454
Symbol: GABPB

Functional classification
* KEGG Orthology (KO) > Brite Hierarchies > Protein families: genetic information processing > Transcription factors
* KEGG Orthology (KO) > Brite Hierarchies > Protein families: genetic information processing > Mitochondrial biogenesis
* Transcription factors > Eukaryotic type > beta-Scaffold factors with minor groove contacts > RHR (Rel homology region) Ankyrin only
* Mitochondrial biogenesis > Mitochondrial quality control factors > Regulator of mitochondrial biogenesis > Ubiquitas transcription factors

Genes in model organisms
* Homo sapiens (human): GABPB2, GABPB1
* Mus musculus (house mouse): Gabpb1, Gabpb2
* Drosophila melanogaster (fruit fly): Atac3
* Rattus norvegicus (rat): Gabpb2, Gabpb1l, Gabpb1
* Danio rerio (zebrafish): gabpb2a, gabpb2b, gabpb1

References
* de la Brousse FC et al. Molecular and genetic characterization of GABP beta. Genes Dev 8:1853-65 (1994) PMID:7958862
